GATA4: innate immunity interactions
Curated in InnateDB. Organism: Homo sapiens.

- GATA4 interacts with COL1A2 (physical association; COL1A2 dna). chromatin immunoprecipitation assays, fibroblast, lung fibroblast cell line, PMID 16091368; unspecified method, PMID 16091368; unspecified method, PMID 15982862
- GATA4 interacts with HAMP (transcriptional regulation; HAMP dna). electrophoretic mobility supershift assay, hepatocyte, hepatoma cell line, PMID 21609320; electrophoretic mobility supershift assay, epithelial cell, hepatoma cell line, PMID 21971825; chromatin immunoprecipitation assay, epithelial cell, hepatoma cell line, PMID 21971825
- GATA4 physically interacts with AR (physical interaction; GATA4 as Transcription factor). coimmunoprecipitation, epithelial cell, prostate cancer cell line, PMID 17011549